Relations of Homo sapiens MIR135A1 in Comparative Toxicogenomics Database, through Pathway Commons

MIR135A1 is affected by Sulfates [PMID 24257509]; sodium arsenite [PMID 28972549]; toluene [PMID 28245982]; valproic acid [PMID 29154799].